# Huwe1 (HECT, UBA and WWE domain containing 1)

Organism: Mus musculus
Source: UbiBrowser, known E3 ligase substrates

E3 family: HECT

Substrates (8):
- Atoh1 (atonal bHLH transcription factor 1): Mechanistically, PHD3 bounds the E3 ubiquitin ligase HUWE1 and prevented HUWE1 from mediating ubiquitination and degradation of ATOH1, an essential driver for goblet cell differentiation; PMID 31959916
- c-myc: Mule/Huwe1/Arf-BP1 suppresses Ras-driven tumorigenesis by preventing c-Myc/Miz1-mediated down-regulation of p21 and p15.; PMID 23699408
- Egfr (epidermal growth factor receptor): Further analysis indicated that HUWE1 physically interacted with EGFR and promoted its ubiquitination and degradation; PMID 32017279
- Kat7 (K(lysine) acetyltransferase 7): In this study, we find out that Brpf3 protein level is critical for Myst2 stability and E3 ligase Huwe1 functions as a novel negative regulator of Myst2 via ubiquitin-mediated degradation; PMID 32555450
- Mycn (Mycn proto-oncogene, bHLH transcription factor): PMID 22199232
- Pias2 (protein inhibitor of activated STAT 2): PMID 23699408
- Trp53 (transformation related protein 53): PMID 22199232
- Wipi2 (WD repeat domain, phosphoinositide interacting 2): mTORC1 phosphorylates Ser395 of WIPI2, directing WIPI2 to interact specifically with the E3 ubiquitin ligase HUWE1 for ubiquitination and proteasomal degradation; PMID 30340022
